Causal activity model. Organism: Mus musculus.

1. activity of Atat1 [mutant phenotype: PMID 27976998]
   part of: response to mechanical stimulus [PMID 27976998]
2. activity of Tuba1a [mutant phenotype: PMID 27976998]
   part of: response to mechanical stimulus [PMID 27976998]
3. activity of Atat1 [mutant phenotype: PMID 27976998]
   part of: response to pain [PMID 27976998]
4. activity of Atat1 [mutant phenotype: PMID 27976998]
   part of: microtubule cytoskeleton organization [PMID 27976998]
5. activity of Atat1 [direct assay: PMID 27976998]
   occurs in: membrane [PMID 27976998]
6. acetyltransferase activity, enabled by Atat1 [mutant phenotype: PMID 27976998]

Gene products: Atat1, Tuba1a

Model: Tuba1a mouse PMID:27976998